Organism: Nitrosomonas eutropha (strain DSM 101675 / C91 / Nm57)

Sub-pathway: L-tryptophan from chorismate
Step 2 of 5: Anthranilate phosphoribosyltransferase, gene trpD (Neut_0134), UniProt Q0AJP9, EC 2.4.2.18
  N-(5-phospho-beta-D-ribosyl)anthranilate + diphosphate = 5-phospho-alpha-D-ribose 1-diphosphate + anthranilate [RHEA:11768]
  Cofactors: Mg(2+)
  Function: Catalyzes the transfer of the phosphoribosyl group of 5-phosphorylribose-1-pyrophosphate (PRPP) to anthranilate to yield N-(5'-phosphoribosyl)-anthranilate (PRA).
  Evidence for the pathway: by sequence model
Step 3 of 5: N-(5'-phosphoribosyl)anthranilate isomerase, gene trpF (Neut_1151), UniProt Q0AGX6, EC 5.3.1.24
  N-(5-phospho-beta-D-ribosyl)anthranilate = 1-(2-carboxyphenylamino)-1-deoxy-D-ribulose 5-phosphate [RHEA:21540]
  Evidence for the pathway: by sequence model
Step 5 of 5: Tryptophan synthase beta chain, gene trpB (Neut_1152), UniProt Q0AGX5, EC 4.2.1.20
  (1S,2R)-1-C-(indol-3-yl)glycerol 3-phosphate + L-serine = D-glyceraldehyde 3-phosphate + L-tryptophan + H2O [RHEA:10532]
  Cofactors: pyridoxal 5'-phosphate
  Evidence for the pathway: by sequence model

Pathway: L-tryptophan biosynthesis (amino-acid biosynthesis) in Nitrosomonas eutropha (strain DSM 101675 / C91 / Nm57).
